Methoxsalen Drug Metabolism Action Pathway (PW144670)

Organism: Homo sapiens
Category: Drug Action

Compounds and other labels in the diagram:
Methoxsalen